Protein complexes predicted from mass spectrometry experiments, hu.MAP 3.0, confidence level 1 of 6 (1 is the highest)
Organism: Homo sapiens

Complex 04640.1: CX3CL1, SGMS2
Complex 04641.1: TTLL12, PBDC1
Complex 04642.1: GATC, GATB, QRSL1, COQ6
Complex 04643.1: NDUFB5, NDUFS7, NDUFS2, NDUFB1, NDUFS3, NDUFC2, MT-ND4, TMEM126B, ECSIT, NDUFAF3, COA1, ACAD9, NDUFAF4, NDUFA13, NDUFAF1
Complex 04644.1: TAPT1, RIC3
Complex 04645.1: ARID3C, ARID3B, ARID3A
Complex 04646.1: EGR1, NAB1
Complex 04647.1: JUN, ATF2, JUNB, JUND, ATF7, ATF3, CREB5
Complex 04648.1: PM20D1, KCNJ15
Complex 04649.1: LGALS9, SIGIRR
Complex 04650.1: VPS72, KAT5, ANP32E, ACTR6, BRD8, DMAP1
Complex 04651.1: HOXD4, HOXB4
Complex 04652.1: MRPL45, PTCD1, MRPL3, MRPL19, MRPS6, MRPL49, MRPL58, MRPL54, MRPL14, MRPL21, MRPL55, MRPL43, MRPL24, MRPL38, MRPL57, MRPL32, MRPL20, MRPL13, MRPL9, MRPL4, MRPL1, MRPL44, MRPL40, MRPL17, DDX28, MRPL22, MRPL39, MRPL15, YARS2, MRPL11
Complex 04653.1: RBMS2, RBMS3, RPUSD4, MALSU1, MRM3
Complex 04654.1: PTPN12, PTPN18, PSTPIP2
Complex 04655.1: CHRM3, ATP1A4
Complex 04656.1: SLIT1, HTR1B, SLC1A4, GALNT3, SYNE2, ELOVL1, TMCC3, RFNG
Complex 04657.1: AP1S2, AP1AR, WDR87
Complex 04658.1: ITGA5, PLA2G2E
Complex 04659.1: USP9Y, DCLRE1C
Complex 04660.1: DEMA1, PPP1R37, PPP1CA, CSRNP1, CSRNP2, PLCL2, SHOC2
Complex 04661.1: VASH1, ISOC2
Complex 04662.1: PDIA6, TXNRD1
Complex 04663.1: RGS9, RBM25, PRPF40B
Complex 04664.1: NPC2, NANS
Complex 04665.1: RAP1GDS1, RAC1
Complex 04666.1: TSPAN1, TSPAN9, SNX13
Complex 04667.1: ZNF185, ARHGEF4, DHDH
Complex 04668.1: SNRPA1, SUGP1
Complex 04669.1: PFN2, SESN1
Complex 04670.1: SOX1, SOX5, SOX6, SOX11
Complex 04671.1: CAVIN3, TMEM147
Complex 04672.1: PALM, CCNY
Complex 04673.1: BTF3, NACA, NACA2
Complex 04674.1: ZNRD2, TNK1, DUSP5, BBS10, SH3RF2, TANC1, PIF1, PLEK2, SMARCAL1
Complex 04675.1: HNRNPH1, NAGK
Complex 04676.1: A2M, GPX3
Complex 04677.1: LANCL1, MYO7A, FIGN
Complex 04678.1: DHRS4L2, DHRS4
Complex 04679.1: COXFA4, NME4, NME1, NME2, NME3
